Topotecan
Mus musculus, Comparative Toxicogenomics Database, MeSH D019772

Topotecan results in increased cleavage of protein:
- Bid, Casp2, Casp3, Casp9 (PMID 19812371)

Topotecan results in increased degradation of protein:
- Bcl2l1, Birc5, Xiap (PMID 19812371)

Topotecan results in increased activity of protein:
- Casp3, Casp9 (PMID 19812371)

Topotecan results in decreased expression of protein:
- Egfr (PMID 15923621)

Topotecan results in increased phosphorylation of protein:
- H2ax (PMID 19812371)

Interactions in context:
- ABCG2 protein affects the transport of Topotecan (PMID 15722455, 17032904)
- ABCG2 protein results in increased transport of Topotecan (PMID 17032904)
- Protons promotes the reaction [ABCG2 protein results in increased transport of Topotecan] (PMID 17032904)
- APAF1 promotes the reaction [Topotecan results in increased cleavage of BID protein] (PMID 19812371)
- APAF1 promotes the reaction [Topotecan results in increased cleavage of CASP2 protein] (PMID 19812371)
- APAF1 promotes the reaction [Topotecan results in increased cleavage of CASP3 protein] (PMID 19812371)
- APAF1 promotes the reaction [Topotecan results in increased cleavage of CASP9 protein] (PMID 19812371)
- APAF1 promotes the reaction [Topotecan results in increased degradation of BCL2L1 protein] (PMID 19812371)
- APAF1 promotes the reaction [Topotecan results in increased phosphorylation of H2AX protein] (PMID 19812371)
- benzyloxycarbonylleucyl-leucyl-leucine aldehyde inhibits the reaction [Topotecan results in increased degradation of BCL2L1 protein] (PMID 19812371)
- TRP53 inhibits the reaction [Topotecan results in increased degradation of BCL2L1 protein] (PMID 19812371)
- benzoylcarbonyl-aspartyl-glutamyl-valyl-aspartyl-fluoromethyl ketone inhibits the reaction [Topotecan results in increased cleavage of BID protein] (PMID 19812371)
- TRP53 inhibits the reaction [Topotecan results in increased cleavage of BID protein] (PMID 19812371)
- benzyloxycarbonylleucyl-leucyl-leucine aldehyde inhibits the reaction [Topotecan results in increased degradation of BIRC5 protein] (PMID 19812371)
- TRP53 inhibits the reaction [Topotecan results in increased degradation of BIRC5 protein] (PMID 19812371)
- benzoylcarbonyl-aspartyl-glutamyl-valyl-aspartyl-fluoromethyl ketone inhibits the reaction [Topotecan results in increased cleavage of CASP2 protein] (PMID 19812371)
- TRP53 inhibits the reaction [Topotecan results in increased cleavage of CASP2 protein] (PMID 19812371)
- pifithrin promotes the reaction [Topotecan results in increased activity of CASP3 protein] (PMID 19812371)
- TRP53 inhibits the reaction [Topotecan results in increased activity of CASP3 protein] (PMID 19812371)
- TRP53 inhibits the reaction [Topotecan results in increased phosphorylation of H2AX protein] (PMID 19812371)
- TRP53 inhibits the reaction [Topotecan results in increased degradation of XIAP protein] (PMID 19812371)
- benzyloxycarbonylleucyl-leucyl-leucine aldehyde inhibits the reaction [Topotecan results in increased degradation of XIAP protein] (PMID 19812371)

Effects on cell and tissue processes:
- APAF1 promotes the reaction [Topotecan results in increased apoptotic process], in Embryo, Mammalian, Fibroblasts (PMID 19812371)
- BIRC5 protein inhibits the reaction [Topotecan results in increased apoptotic process], in Embryo, Mammalian, Fibroblasts (PMID 19812371)
- Topotecan results in increased apoptotic process, in Embryo, Mammalian, Fibroblasts (PMID 19812371)
- [Topotecan results in increased cleavage of BID protein] which results in increased apoptotic process, in Embryo, Mammalian, Fibroblasts (PMID 19812371)
- TRP53 inhibits the reaction [Topotecan results in increased apoptotic process], in Embryo, Mammalian, Fibroblasts (PMID 19812371)
- XIAP protein inhibits the reaction [Topotecan results in increased apoptotic process], in Embryo, Mammalian, Fibroblasts (PMID 19812371)
- Topotecan results in increased DNA catabolic process, in Embryo, Mammalian, Fibroblasts (PMID 19812371)
- TRP53 inhibits the reaction [Topotecan results in increased DNA catabolic process], in Embryo, Mammalian, Fibroblasts (PMID 19812371)
- Topotecan inhibits the reaction [Oxygen deficiency results in increased negative regulation of ATP biosynthetic process], in Myocytes, Cardiac, Cell Line (PMID 28942281)
- Topotecan results in increased negative regulation of hh target transcription factor activity, in NIH 3T3 Cells (PMID 30818834)
- Topotecan results in decreased positive regulation of mitochondrial membrane potential, in Myocytes, Cardiac, Cell Line (PMID 28942281)
- Topotecan inhibits the reaction [Vitamin A results in increased positive regulation of retinoic acid receptor signaling pathway], in Embryo, Mammalian, Fibroblasts, Cell Line (PMID 26820057, 30818834)
